MNXR197785: UDP-N-acetyl-D-glucosamine:N-acetyl-alpha-D-muramyl(oyl-L-Ala-gamma-D-Glu-L-Lys-D-Ala-D-Ala)-diphosphoundecaprenol 4-beta-N-acetylglucosaminlytransferase

Reaction: UDP + beta-D-GlcNAc-(1->4)-Mur2Ac(oyl-L-Ala-gamma-D-Glu-L-Lys-D-Ala-D-Ala)-di-trans,octa-cis-undecaprenyl diphosphate + H(+) = UDP-N-acetyl-alpha-D-glucosamine + Mur2Ac(oyl-L-Ala-gamma-D-Glu-L-Lys-D-Ala-D-Ala)-di-trans,octa-cis-undecaprenyl diphosphate
Mass and charge balanced.
EC numbers: 2.4.1.227 (undecaprenyldiphospho-muramoylpentapeptide beta-N-acetylglucosaminyltransferase)

The same reaction in each source database:
- MetaCyc RXN-8976: Und-PP-MurNAc-L-Ala-gamma-D-Glu-L-Lys-D-Ala-D-Ala + UDP-N-acetyl-alpha-D-glucosamine => H+ + Und-PP-[beta-D-GlcNAc-(1->4)]-MurNAc-L-Ala-gamma-D-Glu-L-Lys-D-Ala-D-Ala + UDP
- Rhea 23192: Mur2Ac(oyl-L-Ala-gamma-D-Glu-L-Lys-D-Ala-D-Ala)-di-trans,octa-cis-undecaprenyl diphosphate + UDP-N-acetyl-alpha-D-glucosamine = beta-D-GlcNAc-(1->4)-Mur2Ac(oyl-L-Ala-gamma-D-Glu-L-Lys-D-Ala-D-Ala)-di-trans,octa-cis-undecaprenyl diphosphate + UDP + H(+)
- ModelSEED rxn03933 (UDP-N-acetyl-D-glucosamine:N-acetyl-alpha-D-muramyl(oyl-L-Ala-gamma-D-Glu-L-Lys-D-Ala-D-Ala)-diphosphoundecaprenol 4-beta-N-acetylglucosaminlytransferase; R05662; UDP-N-acetylglucosamine-N-acetylmuramyl-(pentapeptide)pyrophosphoryl-undecaprenol N-acetylglucosamine transferase): UDP-N-acetylglucosamine + MurAc(oyl-L-Ala-D-gamma-Glu-L-Lys-D-Ala-D-Ala)-diphospho- undecaprenol = UDP + Undecaprenyl-diphospho-N-acetylmuramoyl-(N-acetylglucosamine)-L-alanyl-gamma-D-glutamyl-L-lysyl-D-alanyl-D-alanine
- ModelSEED rxn25276 (UDP-N-acetyl-D-glucosamine:N-acetyl-alpha-D-muramyl(oyl-L-Ala-gamma-D-Glu-L-Lys-D-Ala-D-Ala)-diphosphoundecaprenol beta-1,4-N-acetylglucosaminlytransferase; MurG transferase; RXN-8976.c; UDP-N-acetyl-D-glucosamine:N-acetyl-alpha-D-muramyl(oyl-L-Ala-gamma-D-Glu-L-Lys-D-Ala-D-Ala)-diphosphoundecaprenol 4-beta-N-acetylglucosaminlytransferase; undecaprenyldiphospho-muramoylpentapeptide beta-N-acetylglucosaminyltransferase): UDP-N-acetylglucosamine + N-acetylmuramoyl-L-alanyl-gamma-D-glutamyl-L-lysyl- D-alanyl-D-alanine-diphosphoundecaprenol = UDP + GlcNAc-(1->4)-MurNAc(oyl-L-Ala-gamma-D-Glu-L-Lys-D-Ala-D-Ala)-diphosphoundecaprenol
- ModelSEED rxn25277 (UDP-N-acetyl-D-glucosamine:N-acetyl-alpha-D-muramyl(oyl-L-Ala-gamma-D-Glu-L-Lys-D-Ala-D-Ala)-diphosphoundecaprenol beta-1,4-N-acetylglucosaminlytransferase; MurG transferase; RXN-8976.p; UDP-N-acetyl-D-glucosamine:N-acetyl-alpha-D-muramyl(oyl-L-Ala-gamma-D-Glu-L-Lys-D-Ala-D-Ala)-diphosphoundecaprenol 4-beta-N-acetylglucosaminlytransferase; undecaprenyldiphospho-muramoylpentapeptide beta-N-acetylglucosaminyltransferase): UDP-N-acetylglucosamine + N-acetylmuramoyl-L-alanyl-gamma-D-glutamyl-L-lysyl- D-alanyl-D-alanine-diphosphoundecaprenol = UDP + GlcNAc-(1->4)-MurNAc(oyl-L-Ala-gamma-D-Glu-L-Lys-D-Ala-D-Ala)-diphosphoundecaprenol
